Cd180 (MGI:MGI:1194924)
Organism: Mus musculus
Type: Gene Ontology causal activity model

Annotated activities:
- Cd180 acts causally upstream of or within positive regulation of lipopolysaccharide-mediated signaling pathway [genetic interaction, sequence orthology: PMID 10880523]
- Cd180 acts causally upstream of or within cellular response to lipopolysaccharide (occurs in B cell) [mutant phenotype: PMID 10880523]
- Cd180 acts causally upstream of or within B cell proliferation involved in immune response (acts on population of B cell) [mutant phenotype: PMID 10880523]